Data on one enzyme class from the literature (BRENDA) (part 14 of 19)

Source tissue (continued):
- intestinal epithelium (apical side of the intestinal epithelium); Clonorchis sinensis [Dai 2017b]
- intestinal mucosa; Homo sapiens [Chen 2016]
- intestine; Mus musculus, Homo sapiens, Rattus norvegicus [van de Wetering 2009, Chen 2016, Wu 2017, Tocchetti 2016]
- intestine (intestinal sacs); Rattus norvegicus [Arias 2009]
- jejunum; Mus musculus, Rattus norvegicus [Cui 2009, Zhang 2016]
- K-562 cell; Homo sapiens [Wang 2006, Palmeira 2012, Murakami 2017]
- K-562/R7 cell; Homo sapiens [Zeinyeh 2010, Arnaud 2010]
- KB-3-1 cell; Homo sapiens [Ohnuma 2011, Hall 2011]
- KB-C2 cell; Homo sapiens [Nabekura 2010]
- KB-V1 cell (overexpression of P-glycoprotein); Homo sapiens [Hall 2011]
- KB-V1 cell (overexpression of P-gp); Homo sapiens [Ohnuma 2011]
- KBv200 cell; Homo sapiens [Wei 2011]
- kidney; Mus musculus, Homo sapiens [Cui 2009, Horsey 2016, Chen 2016]
- kidney (localisation of MRP4 to the apical membrane of kidney proximal tubules); Homo sapiens [Russel 2008]
- kidney high expression level of MRP2; Macaca fascicularis [Yasunaga 2008]
- liver; Homo sapiens, Rattus norvegicus, Mus musculus [Keppler 1997, Misra 1999, Cui 2009, Ali 2009, Horsey 2016, Chen 2016]
- liver (MRP4 expression is highly variable and is transcriptionally regulated through the constitutive androstane receptor); Homo sapiens [Russel 2008]
- liver (highest expression); Rattus norvegicus [Zhang 2016]
- lung; Mus musculus [Cui 2009]
- lung cancer cell line; Homo sapiens [Cole 1998]
- lymphocyte; Homo sapiens [Chen 2016]
- mammary gland; Homo sapiens [Horsey 2016]
- MCF-7/adr cell; Homo sapiens [Wei 2011]
- MDA-MB-231 cell; Homo sapiens [Wesolowska 2009]
- MDA435/LCC6MDR1 cell; Homo sapiens [Chan 2012]
- MDCK II cell; Canis lupus familiaris [Lagas 2009]
- MDCK-MDR1 cell; Homo sapiens [Luo 2010]
- mesenchymal cell; Clonorchis sinensis [Dai 2017a, Dai 2017b]
- metacercaria; Clonorchis sinensis [Dai 2017a, Dai 2017b]
- mycelium; Aspergillus nidulans, Streptomyces hygroscopicus [del Sorbo 1997, Qin 2004]
- Mz-ChA-1 cell (constitutive expression of MDR P-glycoproteins, MRP1, MRP2 and MRP3 in Mz-ChA-1 cells. MRP2 and MRP3 are expressed in the respective apical and basolateral membrane domains, isozyme expression analysis amd immunohistochemic localization analysis, overview); Homo sapiens [Rau 2008]
- NCI/ADR-RES cell; Homo sapiens [Dong 2009]
- NIH 3T3-G185 cell (cell line overexpressing the cloned human MDR1 gene product); Homo sapiens [Wang 2001]
- NIH-3T3 cell; Mus musculus [Rappa 1997, Arnaud 2010]
- NIH-3T3 cell (NIH 3T3 MRP transfectant pSRalpha-MRP-32 cells); Mus musculus [Paul 1996a]
- oral sucker; Clonorchis sinensis [Dai 2017a]
- ovary; Cricetulus griseus, Mus musculus [Al-Shawi 2003, Cui 2009]
- ovary carcinoma cell; Homo sapiens [Dong 2009]
- OVCAR-8 cell; Homo sapiens [Dong 2009]
- pancreas; Homo sapiens [Molnar 2009, Koehn 2008]
- pancreatic beta cell; Homo sapiens [Koehn 2008]
- placenta; Mus musculus, Homo sapiens [Cui 2009, Horsey 2016, Chen 2016]
- placenta (placental apical membrane, preparation of brush border membrane inside-out vesicles); Homo sapiens [Hemauer 2009]
- PLHC-1/dox cell (fish hepatoma cells characterized by high overexpression of P-glycoprotein); Poeciliopsis lucida [Zaja 2011]
- renal proximal tubule epithelial cell; Homo sapiens [Horsey 2016, Chen 2016]
- RPMI-8226 cell; Homo sapiens [Sharom 1999, Van Veen 1998, Cole 1998, Loe 1998]
- RPMI-8226 cell (RPMI 8226 myeloma cell line); Homo sapiens [Bellamy 1996]
- seminal receptacle; Clonorchis sinensis [Dai 2017b]
- small intestine; Homo sapiens [Chen 2016]
- small intestine high expression level of MRP2; Macaca fascicularis [Yasunaga 2008]
- sperm; Clonorchis sinensis [Dai 2017b]
- spleen; Rattus norvegicus [Zhang 2016]
- sporozoite; Plasmodium falciparum, Plasmodium berghei [Rijpma 2016]
- stomach; Mus musculus [Cui 2009]
- SW-480 cell; Homo sapiens [Tocchetti 2016]
- SW-620 cell; Homo sapiens [Zastre 2007]
- syncytiotrophoblast; Homo sapiens [Horsey 2016]
- T-84 cell; Homo sapiens [Enright 2018]
- T-cell; Homo sapiens [Hulgan 2009]
- testis; Mus musculus, Rattus norvegicus [Cui 2009, Zhang 2016]
- tissue-specific expression of monkey MRP2, no expression in cerebrum and colon; Macaca fascicularis [Yasunaga 2008]
- trophoblast; Homo sapiens [Chen 2016]
- trypomastigote; Trypanosoma cruzi [Campos 2013]
- ventral sucker; Clonorchis sinensis [Dai 2017a]

Post-translational modification:
- glycoprotein; Cricetulus griseus, Homo sapiens, Helicoverpa armigera [Shapiro 1997, Szentpetery 2004, Aurade 2006, Rau 2008, Aurade 2010]
- glycoprotein (MDR1, phosphorylated glycoprotein); Homo sapiens [Wang 2001]
- glycoprotein (P-gp is a highly glycosylated plasma membrane protein that exists in several glycoforms, with different degrees of glycosylation); Homo sapiens [Molnar 2009]
- glycoprotein (glycosylation is not essential for ATPase or transport function, the N-linked oligosaccharides appear to influence the conformation of the protein in a subtle way); Mus musculus, Homo sapiens, Rattus norvegicus [Sharom 1999]
- glycoprotein (one glycosylation site is in the second half of the P-glycoprotein, the second glycosylation site links transmembrane domains 8 and 9 in the traditional model of the P-glycoprotein topology); Mus musculus, Homo sapiens [Bellamy 1996]
- glycoprotein (protein contains putative glycosylation sites); Aspergillus nidulans [del Sorbo 1997]
- glycoprotein (the enzyme is N-glycosylated at N596); Homo sapiens [Taylor 2017]
- phosphoprotein (MDR1, phosphorylated glycoprotein); Homo sapiens [Wang 2001]
- side-chain modification (contains putative phosphorylation and myristylation sites); Aspergillus nidulans [del Sorbo 1997]
- ubiquitination (H1 prompts the degradation of Pgp and decreases Pgp protein half-life by enhancing the ubiquitination of Pgp); Homo sapiens [Wei 2011]

Variants:
- a cysteine-less green fluorescent protein-tagged variant of the enzyme is non-functional while the ATPase activity of the cysteine-less enzyme-His-expressing cells is 60% of that of the cells expressing wild type enzyme; Candida albicans [Prasad 2012]
- a yvcC knockout mutant shows a lower rate of ethidium bromide efflux than the wild-type strain; Bacillus subtilis [Steinfels 2004]
- absence of Mrp3 in knockout mice results in altered disposition of resveratrol-3-glucuronide and its parent compound resveratrol, leading to a reduced percentage of resveratrol being excreted via the urine in Mrp3-/- mice. Knockout of BCRP in mice results in high plasma levels of resveratrol-di-sulfate, a resveratrol metabolite hardly detectable in the plasma of wild-type mice and in an increased disposal of resveratrol via the urine; Mus musculus [van de Wetering 2009]
- co-expression of isoforms ABCG5 and ABCG8 in insect cells results in presence of a vanadate-sensitive ATPase activity in the membrane; Homo sapiens [Mueller 2006]
- construction of a Mrp4-knockout mouse model with cell-type specific expression and subcellular localisation, overview; Mus musculus [Russel 2008]
- construction of a series of MRP1/MRP3 hybrids. Substitution of the region encompassing transmembrane helices 8 and 9 and portions of cytoplasmic loops 4 and 5 of MRP1 with the equivalent region of MRP3 eliminates LTC4 transport; Homo sapiens [Grant 2008]
- construction of a series of single cysteine isoforms of ABCB1, selection of mutations based on a direct comparison of the sequences of TM6 and TM12 and by inspection of our Sav1866-directed homology model of human ABCB1. 11 single cysteine isoforms generated provide both a longitudinal and rotational coverage of the alpha helix. Introduction of cysteine residues can affect the ATP binding, overview; Homo sapiens [Crowley 2009]
- cysteine-free mouse MDR3 P-glycoprotein (Pgp) is constructed by mutagenesis of the nine natural Cys to Ala. Yield, purity, ATPase activity, KM (MgATP), and stimulation of ATPase by verapamil are similar to wild-type mouse Ppg. After long-term storage at -70 °C (6 months), or incubation at 37 °C for up to 2h, it shows the same stability as wild type (as measured by retention of ATPase activity); Mus musculus [Tombline 2006a]
- inactive MRP1 deletion mutant lacking residues 1-280; Homo sapiens [Kern 2004]
- introduction of L1260A processing mutation in wild-type P-gp containing a C-terminal A52 epitope tag. Cysteine mutations A80C and R741C are introduced into the A52-tagged human Cys-less Pgp cDNA. In transmembrane segments 4-6 or 10-12, single cysteine mutations are introduced at positions K213-A233 (TM4), T294-Y316 (TM5), Q330-P350 (TM6), W855-E875 (TM10), H936-F957 (TM11), or V974-F994 (TM12); Homo sapiens [Loo 2017]
- introduction of cysteine residues into Cys-less P-glycoprotein and cysteine-mediated cross-linking. For mutant A627C/S1276C, disulfide formation is with high efficiency and cross-linked P-glycoprotein retains 30-68% drug-stimulated ATPase activity compared with reduced or cysteine-less P-glycoprotein. Cysteine pairs K615C/S1276C and A627C/K1260C also form a disulfide, but to a lesser extent, and the cross-linked form of these two mutants have lower drug-stimulated ATPase activity; Mus musculus [Verhalen 2011]
- introduction of cysteine residues into regions of TM3, residues 175-178, and TM9, residues 820822, that extend into the cytoplasm and are 4 A and 20 A apart in the closed and open conformations, respectively. Cross-linking of the double mutants with a short cross-linker, 1,1-methanediyl bismethanethiosulfonate at 0°C results only in cross-linking of mutant L175C/N820C; Homo sapiens [Loo 2010]
- overexpression of Yor1p confers resistance to oligomycin, rhodamine 6G and rhodamine B to cells. A yor1 gene disruption mutant is hypersensitive to oligomycin and rhomdamine 6G; Saccharomyces cerevisiae [Grigoras 2008]
- residues F368 and W995 do not play an important role in the initial binding of substrates; Homo sapiens [Wittgen 2012]
- substrate specificities of transmembrane segment mutants, overview; Candida albicans [Puri 2009]
- A1208V/G521S (the mutant exhibits a strong synergistic decrease of resistance to fenbuconazole); Candida albicans [BRENDA reference 733389]
- A481G/V482A/M483V/M485V (the MRP1 mutant shows altered transport activities compared to the wild-type MRP1); Homo sapiens [Grant 2008]
- A493K/H494Q/S497L/N500S (the MRP1 mutant shows altered transport activities compared to the wild-type MRP1); Homo sapiens [Grant 2008]
- A493K/H494Q/S497L/N500S/N506S (the MRP1 mutant shows altered transport activities compared to the wild-type MRP1); Homo sapiens [Grant 2008]
- A493K/H494Q/S497L/N506S/T487M/K488R/T489A/Y490F (the MRP1 mutant shows altered transport activities compared to the wild-type MRP1); Homo sapiens [Grant 2008]
- A666G (the mutant shows an uncoupling of ATPase and drug transport and displays a selective loss of resistance to one or more of the tested drugs, the mutant displays a hyperresistant phenotype towards fluconazole comparable to wild type); Candida albicans [Puri 2009]
- A80C/R741C (site-directed mutagenesis, cysteines A80C/R741C are close enough to spontaneously form a disulfide bond in the mature protein at the cell surface and trap Pgp in an inactive conformation. Tariquidar is the only P-gp drug substrate or modulator that blocks A80C/R741C crosslinking); Homo sapiens [Loo 2017]
- A980C (site-directed mutagenesis, the mutant shows altered substrate transport activity and activation by the substrates, e.g. vinblastine and nicardipine, compared to the wild-type enzyme); Homo sapiens [Crowley 2009]
- C1056A (the mutation leads to increased drug susceptibility while the ATPase activity of the mutant remains unaltered); Candida albicans [Prasad 2012]
- C1091A (the mutation leads to increased drug susceptibility while the ATPase activity of the mutant remains unaltered); Candida albicans [Prasad 2012]
- C1106A (the mutation leads to increased drug susceptibility while the ATPase activity of the mutant remains unaltered); Candida albicans [Prasad 2012]
- C1294A (the mutation leads to increased drug susceptibility while the ATPase activity of the mutant remains unaltered); Candida albicans [Prasad 2012]
- C1336A (the mutation leads to increased drug susceptibility while the ATPase activity of the mutant remains unaltered); Candida albicans [Prasad 2012]
- C137A/C431A/C717A/C956A/C1074A/C1125A/C1227A (replacement of the seven endogenous cysteines to create a Cys-less P-gp. Intoduction of new cysteine residues in different domains and disulfide cross-linking with short or long cross-linkers shows that cross-linking of cysteines that lie close to the LSGGQ signature sequne, such as P517C, and Walker A, such as I1050C, sites of NBD1 and NBD2 respectively, as well as thecytoplasmic extensions of TM segments 3, D177C or L175C, and 9, N820C, with a shortcross-linker activat ATPase activity over 10fold. Cross-linking between the NBDs is not inhibited by tariquidar. Cross-linking between extracellular cysteines, mutant T333C/L975C, predicted to lock P-gp into a conformation that prevents close NBD association inhibit ATPase activity); Homo sapiens [Loo 2012]
- C193K (residue of the Walker A motif of the N-terminal nucleotide binding domain, mutant with 22% ATPase activity compared with native Cdr1p, mutant cells are not hypersensitive to drugs such as fluconazole, ansiomycin, miconazole or cycloheximide); Candida albicans [Jha 2004]
- C193K/K901 (double mutant has an ATPase activity below 10% compared with native Cdr1p); Candida albicans [Jha 2004]
- C363R/G521S (the mutant shows an intermediate increase in resistance to resazurine and no decrease of resistance to ketoconazole); Candida albicans [BRENDA reference 733389]
- C363R/G521S/V885G/A1208V (the quadruple mutant almost completely loses the ability to confer cycloheximide tolerance); Candida albicans [BRENDA reference 733389]
- C363R/V885G (the mutant exhibits a strong synergistic decrease of resistance to fenbuconazole); Candida albicans [BRENDA reference 733389]
- D1042N (the mutant exhibits an rhodamine 6G efflux rate that is 10% as high as that of the wild type); Saccharomyces cerevisiae [Golin 2015]
- D1179A (site-directed mutagenesis, the mutant shows similar or higher expression level, but about 35% reduced drug transport activity and altered substrate specificity compared to the wild-type enzyme); Homo sapiens [Conseil 2009]
- D1183E (site-directed mutagenesis, the mutant shows transport activities similar to the wild-type enzyme, but reduced expression level); Homo sapiens [Conseil 2009]
- D1246Y (highest ATPase activity of all mutants tested); Plasmodium falciparum [Lekostaj 2008]
- E1144A (site-directed mutagenesis, the mutant shows similar or higher expression level, but about 50% reduced drug transport activity compared to the wild-type enzyme); Homo sapiens [Conseil 2009]
- E1184A (site-directed mutagenesis, the mutant shows similar or higher expression level, but reduced activity and altered substrate specificity compared to the wild-type enzyme); Homo sapiens [Conseil 2009]
- E1392Q (loss of ATPase activity); Saccharomyces cerevisiae [Grigoras 2008]
- E1454Q (inactive); Bos taurus [Johnson 2018]
- E165Q (the mutant shows strongly reduced activity (less than 10%) compared to the wild type enzyme); Streptomyces peucetius [Li 2014]
- E165Q (the mutation shows 3% doxorubicin efflux compared to the wild type enzyme); Streptomyces peucetius [Rahman 2018]
- E211Q (inactive); Homo sapiens [Taylor 2017]
- E504A (mutant is fully devoid of ATPase activity); Bacillus subtilis [Orelle 2003]
- E504A (mutant without ATPase activity); Bacillus subtilis [Steinfels 2004]
- E504A (site-directed mutagenesis, ATPase inactive mutant); Bacillus subtilis [Orelle 2008]
- E504C (mutant is fully devoid of ATPase activity); Bacillus subtilis [Orelle 2003]
- E504D (mutant is fully devoid of ATPase activity); Bacillus subtilis [Orelle 2003]
- E504Q (mutant is fully devoid of ATPase activity); Bacillus subtilis [Orelle 2003]
- E504Q (mutant without ATPase activity); Bacillus subtilis [Steinfels 2004]
- E504Q (site-directed mutagenesis, ATPase inactive mutant); Bacillus subtilis [Orelle 2008]
- E504S (mutant is fully devoid of ATPase activity); Bacillus subtilis [Orelle 2003]
- E512Q (inactive); Enterococcus faecalis [Huerlimann 2016]
- E556Q/E1201Q (Walker B mutant, traps nucleotide in the absence of vandate or beryllium fluoride. Use for identification of reaction intermediates); Homo sapiens [Sauna 2006]
- E574K (the mutant exhibits very low transport activity for rhodamine 6G compared to the wild type enzyme); Saccharomyces cerevisiae [Dou 2016]
- E580K (the mutant exhibits partially impaired rhodamine 6G efflux functions); Saccharomyces cerevisiae [Dou 2016]
- F343C (site-directed mutagenesis, mutant F343C shows highly activated ATPase activity (about 7fold higher than untreated) after treatment with MTS-rhodamine when labeling is performed in the presence or absence of n-dodecyl-beta-D-maltoside); Homo sapiens [Loo 2017]
- F368A (almost complete disruption of transport activity for all substrates tested); Homo sapiens [Wittgen 2012]
- F368W (F368W-mediated estradiol 17-beta-D-glucuronide transport is increased to 250% of wild type MRP4, whereas cyclic guanosine monophosphate transport is decreased to 24% , and methotrextae and folic acid transport is reduced to 5580% of wild type transport activity); Homo sapiens [Wittgen 2012]

Enzyme: EC 7.6.2.2: ABC-type xenobiotic transporter.

References:
[Sharom 1999] Sharom, F.J.; Liu, R.; Romsicki, Y.; Lu, P. Insight into the structure and substrate interactions of the P-glycoprotein multidrug transporter from spectroscopic studies (1999), Biochim. Biophys. Acta, 1461, 327-345.
[Van Veen 1998] Van Veen, H.W.; Konings, W.N. The ABC family of multidrug transporters in microorganisms (1998), Biochim. Biophys. Acta, 1365, 31-36.
[Cole 1998] Cole, S.P.C.; Deeley, R.G. Multidrug resistance mediated by the ATP-binding cassette transporter protein MRP (1998), Bioessays, 20, 931-940.
[Keppler 1997] Keppler, D.; König, J.; Buchler, M. The canalicular multidrug resistance protein, cMRP/MRP2, a novel conjugate export pump expressed in the apical membrane of hepatocytes (1997), Adv. Enzyme Regul., 37, 321-333.
[Bellamy 1996] Bellamy, W.T. P-glycoproteins and multidrug resistance (1996), Annu. Rev. Pharmacol. Toxicol., 36, 161-183.
[Loe 1998] Loe, D.W.; Deeley, R.G.; Cole, S.P.C. Characterization of vincristine transport by the Mr 190000 multidrug resistance protein (MRP): evidence for cotransport with reduced glutathione (1998), Cancer Res., 58, 5130-5136.
[del Sorbo 1997] del Sorbo, G.; Andrade, A.C.; van Nistelrooy, J.G.M. Multidrug resistance in Aspergillus nidulans involves novel ATP-binding cassette transporters (1997), Mol. Gen. Genet., 254, 417-426.
[Shapiro 1997] Shapiro, A.B.; Ling, V. Positively cooperative sites for drug transport by P-glycoprotein with distinct specificities (1997), Eur. J. Biochem., 250, 130-137.
[Misra 1999] Misra, S.; Ujhazy, P.; Varticovski, L.; Arias, I.M. Phosphoinositide 3-kinase lipid products regulate ATP-dependent transport by sister of P-glycoprotein and multidrug resistance associated protein 2 in bile canalicular membrane vesicles (1999), Proc. Natl. Acad. Sci. USA, 96, 5814-5819.
[Rappa 1997] Rappa, G.; Lorico, A.; Flavell, R.A.; Sartorelli, A.C. Evidence that the multidrug resistance protein (MRP) functions as a Co-transporter of glutathione and natural product toxins (1997), Cancer Res., 57, 5232-5237.
[Paul 1996a] Paul, S.; Breuninger, L.M.; Tew, K.D.; Shen, H.; Kruh, G.D. ATP-dependent uptake of natural product cytotoxic drugs by membrane vesicles estabilshes MRP as a broad specificity transporter (1996), Proc. Natl. Acad. Sci. USA, 93, 6929-6934.
[Szentpetery 2004] Szentpetery, Z.; Sarkadi, B.; Bakos, E.; Varadi, A. Functional studies on the MRP1 multidrug transporter: characterization of ABC-signature mutant variants (2004), Anticancer Res., 24, 449-456.
[Kern 2004] Kern, A.; Szentpetery, Z.; Liliom, K.; Bakos, E.; Sarkadi, B.; Varadi, A. Nucleotides and transported substrates modulate different steps of the ATPase catalytic cycle of MRP1 multidrug transporter (2004), Biochem. J., 380, 549-560.
[Steinfels 2004] Steinfels, E.; Orelle, C.; Fantino, J.R.; Dalmas, O.; Rigaud, J.L.; Denizot, F.; Di Pietro, A.; Jault, J.M. Characterization of YvcC (BmrA), a multidrug ABC transporter constitutively expressed in Bacillus subtilis (2004), Biochemistry, 43, 7491-7502.
[Wang 2001] Wang, E.J.; Casciano, C.N.; Clement, R.P.; Johnson, W.W. Evaluation of the interaction of loratadine and desloratadine with P-glycoprotein (2001), Drug Metab. Dispos., 29, 1080-1083.
[Jha 2004] Jha, S.; Dabas, N.; Karnani, N.; Saini, P.; Prasad, R. ABC multidrug transporter Cdr1p of Candida albicans has divergent nucleotide-binding domains which display functional asymmetry (2004), FEMS Yeast Res., 5, 63-72.
[Orelle 2003] Orelle, C.; Dalmas, O.; Gros, P.; Di Pietro, A.; Jault, J.M. The conserved glutamate residue adjacent to the Walker-B motif is the catalytic base for ATP hydrolysis in the ATP-binding cassette transporter BmrA (2003), J. Biol. Chem., 278, 47002-47008.
[Al-Shawi 2003] Al-Shawi, M.K.; Polar, M.K.; Omote, H.; Figler, R.A. Transition state analysis of the coupling of drug transport to ATP hydrolysis by P-glycoprotein (2003), J. Biol. Chem., 278, 52629-52640.
[Qin 2004] Qin, L.; Wang, H.A.; Wu, Z.Q.; Zhang, X.F.; Jin, M.L.; Deng, Z.X.; Zhao, G.P. Identification and characterization of hmr19 gene encoding a multidrug resistance efflux protein from Streptomyces hygroscopicus subsp. yingchengensis strain 10-22 (2004), Acta Biochim. Biophys. Sin., 36, 519-528.
[Tombline 2006a] Tombline, G.; Urbatsch, I.L.; Virk, N.; Muharemagic, A.; White, L.B.; Senior, A.E. Expression, purification, and characterization of cysteine-free mouse P-glycoprotein (2006), Arch. Biochem. Biophys., 445, 124-128.
[Wang 2006] Wang, Y.; Hao, D.; Stein, W.D.; Yang, L. A kinetic study of rhodamine123 pumping by P-glycoprotein (2006), Biochim. Biophys. Acta, 1758, 1671-1676.
[Aurade 2006] Aurade, R.; Jayalakshmi, S.K.; Sreeramulu, K. Stimulatory effect of insecticides on partially purified P-glycoprotein ATPase from the resistant pest Helicoverpa armigera (2006), Biochem. Cell Biol., 84, 1045-1050.
[Grigoras 2008] Grigoras, I.; Lazard, M.; Plateau, P.; Blanquet, S. Functional characterization of the Saccharomyces cerevisiae ABC-transporter Yor1p overexpressed in plasma membranes (2008), Biochim. Biophys. Acta, 1778, 68-78.
[Mueller 2006] Mueller, M.; Klein, I.; Kopacsi, S.; Remaley, A.T.; Rajnavoelgyi, E.; Sarkadi, B.; Varadi, A. Co-expression of human ABCG5 and ABCG8 in insect cells generates an androstane stimulated membrane ATPase activity (2006), FEBS Lett., 580, 6139-6144.
[Sauna 2006] Sauna, Z.E.; Nandigama, K.; Ambudkar, S.V. Exploiting reaction intermediates of the ATPase reaction to elucidate the mechanism of transport by P-glycoprotein (ABCB1) (2006), J. Biol. Chem., 281, 26501-26511.
[Zastre 2007] Zastre, J.; Jackson, J.K.; Wong, W.; Burt, H.M. Methoxypolyethylene glycol-block-polycaprolactone diblock copolymers reduce P-glycoprotein efflux in the absence of a membrane fluidization effect while stimulating P-glycoprotein ATPase activity (2007), J. Pharm. Sci., 96, 864-875.
[Lekostaj 2008] Lekostaj, J.K.; Amoah, L.E.; Roepe, P.D. A single S1034C mutation confers altered drug sensitivity to PfMDR1 ATPase activity that is characteristic of the 7G8 isoform (2008), Mol. Biochem. Parasitol., 157, 107-111.
[Molnar 2009] Molnar, J.; Kars, M.D.; Guenduez, U.; Engi, H.; Schumacher, U.; Van Damme, E.J.; Peumans, W.J.; Makovitzky, J.; Gyemant, N.; Molnar, P. Interaction of tomato lectin with ABC transporter in cancer cells: Glycosylation confers functional conformation of P-gp (2009), Acta Histochem., 111, 329-333.
[Orelle 2008] Orelle, C.; Gubellini, F.; Durand, A.; Marco, S.; Levy, D.; Gros, P.; Di Pietro, A.; Jault, J.M. Conformational change induced by ATP binding in the multidrug ATP-binding cassette transporter BmrA (2008), Biochemistry, 47, 2404-2412.
[Crowley 2009] Crowley, E.; OMara, M.L.; Reynolds, C.; Tieleman, D.P.; Storm, J.; Kerr, I.D.; Callaghan, R. Transmembrane helix 12 modulates progression of the ATP catalytic cycle in ABCB1 (2009), Biochemistry, 48, 6249-6254.
[Puri 2009] Puri, N.; Gaur, M.; Sharma, M.; Shukla, S.; Ambudkar, S.V.; Prasad, R. The amino acid residues of transmembrane helix 5 of multidrug resistance protein CaCdr1p of Candida albicans are involved in substrate specificity and drug transport (2009), Biochim. Biophys. Acta, 1788, 1752-1761.
[Dong 2009] Dong, X.; Mattingly, C.A.; Tseng, M.T.; Cho, M.J.; Liu, Y.; Adams, V.R.; Mumper, R.J. Doxorubicin and paclitaxel-loaded lipid-based nanoparticles overcome multidrug resistance by inhibiting P-glycoprotein and depleting ATP (2009), Cancer Res., 69, 3918-3926.
[Wesolowska 2009] Wesolowska, O.; Hendrich, A.B.; Laniapietrzak, B.; Wisniewski, J.; Molnar, J.; Ocsovszki, I.; Michalak, K. Perturbation of the lipid phase of a membrane is not involved in the modulation of MRP1 transport activity by flavonoids (2009), Cell. Mol. Biol. Lett., 14, 199-221.
[Grant 2008] Grant, C.E.; Gao, M.; DeGorter, M.K.; Cole, S.P.; Deeley, R.G. Structural determinants of substrate specificity differences between human multidrug resistance protein (MRP) 1 (ABCC1) and MRP3 (ABCC3) (2008), Drug Metab. Dispos., 36, 2571-2581.
[Arias 2009] Arias, A.; Villanueva, S.S.; Ruiz, M.L.; Luquita, M.G.; Veggi, L.M.; Pellegrino, J.M.; Vore, M.; Catania, V.A.; Mottino, A.D. Regulation of expression and activity of rat intestinal multidrug resistance-associated protein 2 by cholestatic estrogens (2009), Drug Metab. Dispos., 37, 1277-1285.
[Lagas 2009] Lagas, J.S.; van der Kruijssen, C.M.; van de Wetering, K.; Beijnen, J.H.; Schinkel, A.H. Transport of diclofenac by breast cancer resistance protein (ABCG2) and stimulation of multidrug resistance protein 2 (ABCC2)-mediated drug transport by diclofenac and benzbromarone (2009), Drug Metab. Dispos., 37, 129-136.
[Cui 2009] Cui, Y.J.; Cheng, X.; Weaver, Y.M.; Klaassen, C.D. Tissue distribution, gender-divergent expression, ontogeny, and chemical induction of multidrug resistance transporter genes (Mdr1a, Mdr1b, Mdr2) in mice (2009), Drug Metab. Dispos., 37, 203-210.
[Rau 2008] Rau, S.; Autschbach, F.; Riedel, H.D.; Konig, J.; Kulaksiz, H.; Stiehl, A.; Riemann, J.F.; Rost, D. Expression of the multidrug resistance proteins MRP2 and MRP3 in human cholangiocellular carcinomas (2008), Eur. J. Clin. Invest., 38, 134-142.
[Yasunaga 2008] Yasunaga, M.; Takemura, M.; Fujita, K.; Yabuuchi, H.; Wada, M.; Eur. J. Pharm. Sci. 35, 326-334 (2008) Molecular cloning and functional characterization of cynomolgus monkey multidrug resistance-associated protein 2 (MRP2)
[Koehn 2008] Koehn, J.; Fountoulakis, M.; Krapfenbauer, K. Multiple drug resistance associated with function of ABC-transporters in diabetes mellitus: molecular mechanism and clinical relevance (2008), Infect. Disord. Drug Targets, 8, 109-118.
[Conseil 2009] Conseil, G.; Rothnie, A.J.; Deeley, R.G.; Cole, S.P. Multiple roles of charged amino acids in cytoplasmic loop 7 for expression and function of the multidrug and organic anion transporter MRP1 (ABCC1) (2009), Mol. Pharmacol., 75, 397-406.
[van de Wetering 2009] van de Wetering, K.; Burkon, A.; Feddema, W.; Bot, A.; de Jonge, H.; Somoza, V.; Borst, P. Intestinal breast cancer resistance protein (BCRP)/Bcrp1 and multidrug resistance protein 3 (MRP3)/Mrp3 are involved in the pharmacokinetics of resveratrol (2009), Mol. Pharmacol., 75, 876-885.
[Russel 2008] Russel, F.G.; Koenderink, J.B.; Masereeuw, R. Multidrug resistance protein 4 (MRP4/ABCC4): a versatile efflux transporter for drugs and signalling molecules (2008), Trends Pharmacol. Sci., 29, 200-207.
[Ali 2009] Ali, M.M.; Agha, F.G.; El-Sammad, N.M.; Hassan, S.K. Modulation of anticancer drug-induced P-glycoprotein expression by naringin (2009), Z. Naturforsch. C, 64, 109-116.
[Hemauer 2009] Hemauer, S.J.; Patrikeeva, S.L.; Nanovskaya, T.N.; Hankins, G.D.; Ahmed, M.S. Opiates inhibit paclitaxel uptake by P-glycoprotein in preparations of human placental inside-out vesicles (2009), Biochem. Pharmacol., 78, 1272-1278.
[Aurade 2010] Aurade, R.M.; Jayalakshmi, S.K.; Sreeramulu, K. P-glycoprotein ATPase from the resistant pest, Helicoverpa armigera: purification, characterization and effect of various insecticides on its transport function (2010), Biochim. Biophys. Acta, 1798, 1135-1143.
[Zeinyeh 2010] Zeinyeh, W.; Alameh, G.; Radix, S.; Grenot, C.; Dumontet, C.; Walchshofer, N. Design, synthesis and evaluation of progesterone-adenine hybrids as bivalent inhibitors of P-glycoprotein-mediated multidrug efflux (2010), Bioorg. Med. Chem. Lett., 20, 3165-3168.
[Wei 2011] Wei, N.; Sun, H.; Wang, F.; Liu, G. H1, a novel derivative of tetrandrine reverse P-glycoprotein-mediated multidrug resistance by inhibiting transport function and expression of P-glycoprotein (2011), Cancer Chemother. Pharmacol., 67, 1017-1025.
[Hulgan 2009] Hulgan, T.; Donahue, J.P.; Smeaton, L.; Pu, M.; Wang, H.; Lederman, M.M.; Smith, K.; Valdez, H.; Pilcher, C.; Haas, D.W.; Haas, D.W. Oral cyclosporin A inhibits CD4 T cell P-glycoprotein activity in HIV-infected adults initiating treatment with nucleoside reverse transcriptase inhibitors (2009), Eur. J. Clin. Pharmacol., 65, 1081-1088.
[Arnaud 2010] Arnaud, O.; Koubeissi, A.; Ettouati, L.; Terreux, R.; Alame?, G.; Grenot, C.; Dumontet, C.; Di Pietro, A.; Paris, J.; Falson, P. Potent and Fully Noncompetitive Peptidomimetic Inhibitor of Multidrug Resistance P-Glycoprotein (2010), J. Med. Chem., 53, 6720-6729.
[Nabekura 2010] Nabekura, T.; Yamaki, T.; Hiroi, T.; Ueno, K.; Kitagawa, S. Inhibition of anticancer drug efflux transporter P-glycoprotein by rosemary phytochemicals (2010), Pharmacol. Res., 61, 259-263.
[Zaja 2011] Zaja, R.; Loncar, J.; Popovic, M.; Smital, T. First characterization of fish P-glycoprotein (abcb1) substrate specificity using determinations of its ATPase activity and calcein-AM assay with PLHC-1/dox cell line (2011), Aquat. Toxicol., 103, 53-62.
[Loo 2010] Loo, T.W.; Bartlett, M.C.; Clarke, D.M. Human P-glycoprotein is active when the two halves are clamped together in the closed conformation (2010), Biochem. Biophys. Res. Commun., 395, 436-440.
[Palmeira 2012] Palmeira, A.; Vasconcelos, M.H.; Paiva, A.; Fernandes, M.X.; Pinto, M.; Sousa, E. Dual inhibitors of P-glycoprotein and tumor cell growth: (re)discovering thioxanthones (2012), Biochem. Pharmacol., 83, 57-68.
[Wittgen 2012] Wittgen, H.G.; van den Heuvel, J.J.; Krieger, E.; Schaftenaar, G.; Russel, F.G.; Koenderink, J.B. Phenylalanine 368 of multidrug resistance-associated protein 4 (MRP4/ABCC4) plays a crucial role in substrate-specific transport activity (2012), Biochem. Pharmacol., 84, 366-373.
[Ohnuma 2011] Ohnuma, S.; Chufan, E.; Nandigama, K.; Jenkins, L.M.; Durell, S.R.; Appella, E.; Sauna, Z.E.; Ambudkar, S.V. Inhibition of multidrug resistance-linked P-glycoprotein (ABCB1) function by 5-fluorosulfonylbenzoyl 5-adenosine: evidence for an ATP analogue that interacts with both drug-substrate-and nucleotide-binding sites (2011), Biochemistry, 50, 3724-3735.
[Verhalen 2011] Verhalen, B.; Wilkens, S. P-glycoprotein retains drug-stimulated ATPase activity upon covalent linkage of the two nucleotide binding domains at their C-terminal ends (2011), J. Biol. Chem., 286, 10476-10482.
[Loo 2012] Loo, T.W.; Bartlett, M.C.; Detty, M.R.; Clarke, D.M. The ATPase activity of the P-glycoprotein drug pump is highly activated when the N-terminal and central regions of the nucleotide-binding domains are linked closely together (2012), J. Biol. Chem., 287, 26806-26816.
[Hall 2011] Hall, M.D.; Brimacombe, K.R.; Varonka, M.S.; Pluchino, K.M.; Monda, J.K.; Li, J.; Walsh, M.J.; Boxer, M.B.; Warren, T.H.; Fales, H.M.; Gottesman, M.M. Synthesis and structure-activity evaluation of isatin-beta-thiosemicarbazones with improved selective activity toward multidrug-resistant cells expressing P-glycoprotein (2011), J. Med. Chem., 54, 5878-5889.
[Luo 2010] Luo, S.; Pal, D.; Shah, S.J.; Kwatra, D.; Paturi, K.D.; Mitra, A.K. Effect of HEPES buffer on the uptake and transport of P-glycoprotein substrates and large neutral amino acids (2010), Mol. Pharm., 7, 412-420.
[Prasad 2012] Prasad, R.; Shah, A.; Sanwal, H.; Kapoor, K. Alanine scanning of all cysteines and construction of a functional cysteine-less Cdr1p, a multidrug ABC transporter of Candida albicans (2012), Biochem. Biophys. Res. Commun., 417, 508-513.
[Golin 2015] Golin, J.; Ambudkar, S.V. The multidrug transporter Pdr5 on the 25th anniversary of its discovery: an important model for the study of asymmetric ABC transporters (2015), Biochem. J., 467, 353-363.
[BRENDA reference 733389] BRENDA reference 733389 
[Zhang 2016] Zhang, Q.; Yang, W.; Song, H.; Wu, H.; Lu, Y.; He, J.; Zhao, D.; Chen, X. Tissue distribution and ontogeny of multidrug resistance protein 2, a phosphatidylcholine translocator, in rats (2016), Eur. J. Drug Metab. Pharmacokinet., 41, 87-91.
[Li 2014] Li, W.; Sharma, M.; Kaur, P. The DrrAB efflux system of Streptomyces peucetius is a multidrug transporter of broad substrate specificity (2014), J. Biol. Chem., 289, 12633-12646.
[Chan 2012] Chan, K.F.; Wong, I.L.; Kan, J.W.; Yan, C.S.; Chow, L.M.; Chan, T.H. Amine linked flavonoid dimers as modulators for P-glycoprotein-based multidrug resistance: structure-activity relationship and mechanism of modulation (2012), J. Med. Chem., 55, 1999-2014.
[Campos 2013] Campos, M.C.; Castro-Pinto, D.B.; Ribeiro, G.A.; Berredo-Pinho, M.M.; Gomes, L.H.; da Silva Bellieny, M.S.; Goulart, C.M.; Echevarria, A.; Leon, L.L. P-glycoprotein efflux pump plays an important role in Trypanosoma cruzi drug resistance (2013), Parasitol. Res., 112, 2341-2351.
[Huerlimann 2016] Huerlimann, L.M.; Corradi, V.; Hohl, M.; Bloemberg, G.V.; Tieleman, D.P.; Seeger, M.A. The heterodimeric ABC transporter EfrCD mediates multidrug efflux in Enterococcus faecalis (2016), Antimicrob. Agents Chemother., 60, 5400-5411 .
[Rahman 2018] Rahman, S.J.; Kaur, P. Conformational changes in a multidrug resistance ABC transporter DrrAB Fluorescence-based approaches to study substrate binding (2018), Arch. Biochem. Biophys., 658, 31-45 .
[Horsey 2016] Horsey, A.J.; Cox, M.H.; Sarwat, S.; Kerr, I.D. The multidrug transporter ABCG2 still more questions than answers (2016), Biochem. Soc. Trans., 44, 824-830 .
[Chen 2016] Chen, Z.; Shi, T.; Zhang, L.; Zhu, P.; Deng, M.; Huang, C.; Hu, T.; Jiang, L.; Li, J. Mammalian drug efflux transporters of the ATP binding cassette (ABC) family in multidrug resistance A review of the past decade (2016), Cancer Lett., 370, 153-164 .
[Johnson 2018] Johnson, Z.L.; Chen, J. ATP binding enables substrate release from multidrug resistance protein 1 (2018), Cell, 172, 81-89 .
[Murakami 2017] Murakami, M.; Ohnuma, S.; Fukuda, M.; Chufan, E.E.; Kudoh, K.; Kanehara, K.; Sugisawa, N.; Ishida, M.; Naitoh, T.; Shibata, H.; Iwabuchi, Y.; Ambudkar, S.V.; Unno, M. Synthetic analogs of curcumin modulate the function of multidrug resistance-linked ATP-binding cassette transporter ABCG2 (2017), Drug Metab. Dispos., 45, 1166-1177 .
[Dou 2016] Dou, W.; Zhu, J.; Wang, T.; Wang, W.; Li, H.; Chen, X.; Guan, W. Mutations of charged amino acids at the cytoplasmic end of transmembrane helix 2 affect transport activity of the budding yeast multidrug resistance protein Pdr5p (2016), FEMS Yeast Res., 16, pii: fow031 .
[Rijpma 2016] Rijpma, S.; van der Velden, M.; Annoura, T.; Matz, J.; Kenthirapalan, S.; Kooij, T.; Matuschewski, K.; van Gemert, G.; van de Vegte-Bolmer, M.; Siebelink-Stoter, R.; Graumans, W.; Ramesar, J.; Klop, O.; Russel, F.; Sauerwein, R.; Janse, C.; Franke-Fayard, Vital and dispensable roles of Plasmodium multidrug resistance transporters during blood- and mosquito-stage development (2016), Mol. Microbiol., 101, 78-91 .
[Wu 2017] Wu, C.P.; Hsiao, S.H.; Murakami, M.; Lu, Y.J.; Li, Y.Q.; Huang, Y.H.; Hung, T.H.; Ambudkar, S.V.; Wu, Y.S. alpha-Mangostin reverses multidrug resistance by attenuating the function of the multidrug resistance-linked ABCG2 transporter (2017), Mol. Pharm., 14, 2805-2814 .
[Enright 2018] Enright, E.F.; Govindarajan, K.; Darrer, R.; MacSharry, J.; Joyce, S.A.; Gahan, C.G.M. Gut microbiota-mediated bile acid transformations alter the cellular response to multidrug resistant transporter substrates in vitro focus on P-glycoprotein (2018), Mol. Pharm., 15, 5711-5727 .
[Taylor 2017] Taylor, N.M.I.; Manolaridis, I.; Jackson, S.M.; Kowal, J.; Stahlberg, H.; Locher, K.P. Structure of the human multidrug transporter ABCG2 (2017), Nature, 546, 504-509 .
[Dai 2017a] Dai, F.; Yoo, W.G.; Lee, J.Y.; Lu, Y.; Pak, J.H.; Sohn, W.M.; Hong, S.J. Multidrug resistance-associated protein 4 is a bile transporter of Clonorchis sinensis simulated by in silico docking (2017), Parasit. Vectors, 10, 578 .
[Dai 2017b] Dai, F.; Yoo, W.G.; Lee, J.Y.; Lu, Y.; Pak, J.H.; Sohn, W.M.; Hong, S.J. Molecular and structural characteristics of multidrug resistance-associated protein 7 in Chinese liver fluke Clonorchis sinensis (2017), Parasitol. Res., 116, 953-962 .
[Tocchetti 2016] Tocchetti, G.N.; Rigalli, J.P.; Arana, M.R.; Villanueva, S.S.M.; Mottino, A.D. Modulation of expression and activity of intestinal multidrug resistance-associated protein 2 by xenobiotics (2016), Toxicol. Appl. Pharmacol., 303, 45-57 .
[Loo 2017] Loo, T.W.; Clarke, D.M. Thiol-reactive drug substrates of human P-glycoprotein label the same sites to activate ATPase activity in membranes or dodecyl maltoside detergent micelles (2017), Biochem. Biophys. Res. Commun., 488, 573-577 .